A human signalling or metabolic network element (an asterisk marks a variant)

## Definition
YopP/J -| NFKBIA

## Steps
1. YopP/J (yopJ) inhibits NFKBIA.

## Perturbants
  K08598 (YopP/J)  yopJ; YopJ protease family

## Genes
  NFKBIA; NFKB inhibitor alpha (GeneID 4792)

Name of this network: Yersinia YopP/J to TLR2/4-NFKB signaling pathway
KEGG network element N00861, Homo sapiens
Type: Pathogen

## Network maps
  TLR signaling (viruses and bacteria) (nt06121)

## Pathways
  Yersinia infection (hsa05135)

## Diseases
  Plague (H00297)
  Yersiniosis (H00298)

## References
  Zhou H et al. Yersinia virulence factor YopJ acts as a deubiquitinase to inhibit NF-kappa B activation. J Exp Med 202:1327-32 (2005) PMID:16301742
